MNXR132190: alcohol dehydrogenase (NADP(+))

Reaction: 4-hydroxybenzyl alcohol + NADP(+) = H(+) + 4-hydroxybenzaldehyde + NADPH
Mass and charge balanced.
EC numbers: 1.1.1.2 (alcohol dehydrogenase (NADP(+)))

The same reaction in each source database:
- SABIO-RK 13632: H+ + NADPH + 4-Hydroxybenzaldehyde = NADP+ + p-Hydroxybenzyl alcohol
